Pathway figure: Pathogenesis of alcoholic hepatitis with identification of newer therapeutic targets
Paper: Alcoholic Hepatitis: Current challenges and future directions. Ashwani K Singal, et al. Clin Gastroenterol Hepatol. ;12(4):555-564. PMC3883924, Figure 2

Caption: Pathogenesis of alcoholic hepatitis with identification of newer therapeutic targets. 1: Alcohol increases gut permeability and allows translocation of bacterial lipopolysaccharide which stimulates TLR-4 receptors in liver. Antibiotics, probiotics, and immunoglobulin to LPS may attenuate this response. 2: Kupffer cells stimulate inflammatory cascades including production of IL-1 which recruits white blood cells. Anikinra is an antagonist of IL-1 receptor. Macrophage inflammatory factor is another target. 3: TNF-α mediates cell death via caspase-8 (apoptosis) and caspase-1 (sterile necrosis). Caspase inhibitor Emricasan is a potential agent blocking final common pathway without affecting hepatic regeneration as seen with anti-TNF agents, corticosteroids, and other cytokine modulation. FXR agonists may also have hepatoprotective effects through multiple mechanisms. (Figure courtesy of Dr. Vikas Verma).
